Relations of Homo sapiens PPP1R3C in HumanCyc, through Pathway Commons
These relations were computed from reaction records, so a cited paper may support only one of the underlying steps.

PPP1R3C catalyses a step that precedes the step catalysed by GALNT1 [PMID 7592619, 8690719]; GALNT10; GALNT11; GALNT12; GALNT13; GALNT14; GALNT15; GALNT16; GALNT17; GALNT18; GALNT2; GALNT3; GALNT4; GALNT5; GALNT6; GALNT7; GALNT8; GALNT9; GALNTL6; OGT [PMID 2137449]; SELENOO [PMID 30270044].